Organism: Lactococcus lactis subsp. cremoris SK11
Source: RegPrecise 3
Regulator type: RNA regulatory element
Size: 1 genes in 1 operons
Method: comparative genomics reconstruction; positions are relative to the first gene's start codon

Regulated operons:
- rpsO. Element: CGTTCTTGGTTTCAT... at -67 (score 25.7). Genes: rpsO (LACR_2081): SSU ribosomal protein S15p (S13e).

Regulon: S15 regulon
Biological process: Ribosome biogenesis
Regulator family: RF00114
Regulog: S15 - Streptococcaceae
